Type: chemical
Organism: Homo sapiens

Targets:
- [this chemical] down-regulates PI3K (complex) by chemical inhibition. Other
- [this chemical] down-regulates PIK3CA by chemical inhibition. Other
- [this chemical] down-regulates PIK3CB by chemical inhibition. Other
- [this chemical] down-regulates PIK3CD by chemical inhibition. Other, PMID 21048785
- [this chemical] down-regulates PIK3CG by chemical inhibition. Other

Regulator: IC-87114
Identifier: CHEBI:90686